Relations of Homo sapiens LPO in Comparative Toxicogenomics Database, through Pathway Commons
Pathway Commons computed the links between genes from records about chemicals. Many just mean that two genes share a chemical or a treatment in the cited papers.

LPO controls consumption of benzidine [PMID 15606142]; nitrites [PMID 22434701].
LPO is affected by (S)-colchicine [PMID 34748853]; (S)-naringenin [PMID 24561720]; 17beta-estradiol [PMID 16584521, 34748853]; 4,4'-sulfonyldiphenol [PMID 34748853]; 5-fluorouracil [PMID 34748853]; CGP 52608 [PMID 28238834]; Glyphosate [PMID 34748853]; S-(1,2-dichlorovinyl)-L-cysteine [PMID 35811015]; aflatoxin B1 [PMID 23630614, 34748853]; benzo[a]pyrene [PMID 27901495]; bisphenol A [PMID 25181051, 31601247, 34748853]; cerium trichloride [PMID 28954213]; cisplatin [PMID 27594783]; coumarin [PMID 35688186]; diethylstilbestrol [PMID 34748853]; fenvalerate [PMID 34748853]; fumonisin B1 [PMID 34748853]; gabapentin [PMID 34748853]; hydroxyurea [PMID 34748853]; lipopolysaccharide [PMID 35811015]; medroxyprogesterone [PMID 16584521]; ochratoxin A [PMID 34748853]; ozone [PMID 27206323]; paraquat [PMID 24141985, 24561720]; sodium fluoride [PMID 9504181].
LPO is affected by sulfadiazine [PMID 34748853]; valproic acid [PMID 29154799, 34748853].
LPO is in a complex with RORA.